exc-8 (WB:WBGene00001369)
Organism: Caenorhabditis elegans
Type: Gene Ontology causal activity model

Annotated activities:
- WBGene00001369 acts causally upstream of or within epithelial cell development [mutant phenotype: PMID 10491271]
- WBGene00001369 acts causally upstream of or within regulation of tube size [mutant phenotype: PMID 10491271]